V2-11: pathway-derived functional interactions
Reactome functional interaction network. Organism: Homo sapiens.

V2-11 acts on [catalysis, same complex, shared input] VAV1, VAV2, VAV3.
V2-11 acts on [catalysis] BTK, C2, C4A, C4B, GAB2, GRAP2, GRB2, ITK, LAT, LAT2, LCP2, PRKCQ, RAC1, SHC1, SOS1, TEC.
V2-11 acts on and is acted on by [activation, catalysis, same complex, shared input] C1QA, C1QB, C1QC.
V2-11 acts on and is acted on by [catalysis, same complex, shared input] CD247, CD3G, FCGR1A, FCGR2A, FCGR3A, IGHG1, IGHG2, IGHG3, IGHG4, IGHV, IGHV1-2, IGHV1-46, IGHV1-69, IGHV2-5, IGHV2-70, IGHV3-11, IGHV3-13, IGHV3-23, IGHV3-30, IGHV3-33, IGHV3-48, IGHV3-53, IGHV3-7, IGHV3-9, IGHV4-34, IGHV4-39, IGHV4-59, IGHV7-81, IGLC1, IGLC2, IGLC3, IGLC6, IGLC7, PLCG1, PLCG2, SYK.
V2-11 acts on and is acted on by [catalysis, shared input] IGKC, IGKV1-12, IGKV1-16, IGKV1-17, IGKV1-33, IGKV1-39, IGKV1-5, IGKV1D-12, IGKV1D-16, IGKV2-29, IGKV2-30, IGKV2D-28, IGKV2D-30, IGKV2D-40, IGKV3-11, IGKV3-15, IGKV3-20, IGKV3D-20, IGKV4-1, IGKV5-2, IGLV, IGLV1-40, IGLV1-44, IGLV1-47, IGLV1-51, IGLV2-11, IGLV2-14, IGLV2-23, IGLV2-8, IGLV3-1, IGLV3-19, IGLV3-21, IGLV3-25, IGLV3-27, IGLV6-57, IGLV7-43, V1-11, V1-13, V1-16, V1-20, V1-3, V1-5, V1-7, V1-9, V2-15, V2-17, V2-19, V2-8, V3-2, V3-3, V3-4, V4-1, V4-2, V4-6, V5-1, V5-4, V5-6.
V2-11 is acted on by [activation] CRP.
V2-11 is acted on by [catalysis, same complex] LYN.
V2-11 is acted on by [catalysis] FGR, FYN, HCK, SRC, YES1.
V2-11 is functionally linked, without direction, to [same complex, shared input] CRK, DOCK1, ELMO1, ELMO2, FCAMR, FCER1A, FCER1G, FCGR2B, MS4A2, PIK3CA, PIK3CB, PIK3R1, PIK3R2, SERPING1.
V2-11 is functionally linked, without direction, to [same complex] AMBP, C1R, C1S, IGHA1, IGHA2, IGHE, JCHAIN.
V2-11 is functionally linked, without direction, to [shared input] ACTR2, ACTR3, ARPC1A, ARPC1B, ARPC2, ARPC3, ARPC4, ARPC5, MYH2, MYO1C.